SmiP, Cytochrome P450 (MITE MITE0000532; uniprot UPI00159265F0, genpept QKW47141.1)

Cofactors: Heme, Fe
Biaryl C–N cross-link between Trp-Trp

Reaction 1: biaryl bond formation. SmiP catalyzes C–N cross-link between two indole rings of tryptophan on the core motif WYW
  CCC(C)C(NC(=O)C(N)CCSC)C(=O)NC(CCCNC(=N)N)C(=O)NC(C)C(=O)NC(C(=O)NC(CCCNC(=N)N)C(=O)NC(CCCNC(=N)N)C(=O)NC(C(=O)NC(CC(C)C)C(=O)NC(CO)C(=O)NC(C)C(=O)NC(C)C(=O)N1CCCC1C(=O)NC(CC(=O)O)C(=O)N1CCCC1C(=O)NC(C(=O)NC(Cc1c[nH]c2ccccc12)C(=O)NC(Cc1ccc(O)cc1)C(=O)NC(Cc1c[nH]c2ccccc12)C(=O)NC(CCCCN)C(=O)NC(CO)C(=O)O)C(C)CC)C(C)C)C(C)CC => CCC(C)C(NC(=O)C(N)CCSC)C(=O)NC(CCCNC(=N)N)C(=O)NC(C)C(=O)NC(C(=O)NC(CCCNC(=N)N)C(=O)NC(CCCNC(=N)N)C(=O)NC(C(=O)NC(CC(C)C)C(=O)NC(CO)C(=O)NC(C)C(=O)NC(C)C(=O)N1CCCC1C(=O)NC(CC(=O)O)C(=O)N1CCCC1C(=O)NC(C(=O)NC1Cc2c[nH]c3ccc(cc23)-n2cc(c3ccccc32)CC(C(=O)NC(CCCCN)C(=O)NC(CO)C(=O)O)NC(=O)C(Cc2ccc(O)cc2)NC1=O)C(C)CC)C(C)C)C(C)CC (SmiP catalyzes C–N cyclic bond formation between W-W of SmiA precursor peptide before the release of mature crosslinked product Microflactin A-C. SmiA: MIRAIRRVLSAAPDPIWYWKS) [intermediate]
  reaction SMARTS: [#6:1]-[#6:2]-[#6:3](-[#6:5](-[#6:15](-[#7:17]-[#6:18](-[#6:26](-[#7:28]-[#6:29](-[#6:31](-[#7:33]-[#6:34](-[#6:176](-[#6:178]-[#6:179])-[#6:177])-[#6:35](-[#7:37]-[#6:38](-[#6:46](-[#7:48]-[#6:49](-[#6:57](-[#7:59]-[#6:60](-[#6:173](-[#6:175])-[#6:174])-[#6:61](-[#7:63]-[#6:64](-[#6:69](-[#7:71]-[#6:72](-[#6:75](-[#7:77]-[#6:78](-[#6:80](-[#7:82]-[#6:83](-[#6:85](-[#7:87]1-[#6:91](-[#6:92](-[#7:94]-[#6:95](-[#6:100](-[#7:102]2-[#6:106](-[#6:107](-[#7:109]-[#6:110](-[#6:169](-[#6:171]-[#6:172])-[#6:170])-[#6:111](-[#7:113]-[#6:114](-[#6:125](-[#7:127]-[#6:128](-[#6:137](-[#7:139]-[#6:140](-[#6:151](-[#7:153]-[#6:154](-[#6:160](-[#7:162]-[#6:163](-[#6:166](-[#8:168])=[#8:167])-[#6:164]-[#8:165])=[#8:161])-[#6:155]-[#6:156]-[#6:157]-[#6:158]-[#7:159])=[#8:152])-[#6:141]-[#6:142]3:[#6:150]4:[#6:145](:[#6:146]:[#6:147]:[#6:148]:[#6:149]:4):[#7:144]:[#6:143]:3)=[#8:138])-[#6:129]-[#6:130]3:[#6:136]:[#6:135]:[#6:133](-[#8:134]):[#6:132]:[#6:131]:3)=[#8:126])-[#6:115]-[#6:116]3:[#6:124]4:[#6:119](:[#6:120]:[#6:121]:[#6:122]:[#6:123]:4):[#7:118]:[#6:117]:3)=[#8:112])=[#8:108])-[#6:105]-[#6:104]-[#6:103]-2)=[#8:101])-[#6:96]-[#6:97](-[#8:99])=[#8:98])=[#8:93])-[#6:90]-[#6:89]-[#6:88]-1)=[#8:86])-[#6:84])=[#8:81])-[#6:79])=[#8:76])-[#6:73]-[#8:74])=[#8:70])-[#6:65]-[#6:66](-[#6:68])-[#6:67])=[#8:62])=[#8:58])-[#6:50]-[#6:51]-[#6:52]-[#7:53]-[#6:54](-[#7:56])=[#7:55])=[#8:47])-[#6:39]-[#6:40]-[#6:41]-[#7:42]-[#6:43](-[#7:45])=[#7:44])=[#8:36])=[#8:32])-[#6:30])=[#8:27])-[#6:19]-[#6:20]-[#6:21]-[#7:22]-[#6:23](-[#7:25])=[#7:24])=[#8:16])-[#7:6]-[#6:7](-[#6:9](-[#6:11]-[#6:12]-[#16:13]-[#6:14])-[#7:10])=[#8:8])-[#6:4]>>[#6:1]-[#6:2]-[#6:3](-[#6:5](-[#6:15](-[#7:17]-[#6:18](-[#6:26](-[#7:28]-[#6:29](-[#6:31](-[#7:33]-[#6:34](-[#6:176](-[#6:178]-[#6:179])-[#6:177])-[#6:35](-[#7:37]-[#6:38](-[#6:46](-[#7:48]-[#6:49](-[#6:57](-[#7:59]-[#6:60](-[#6:173](-[#6:175])-[#6:174])-[#6:61](-[#7:63]-[#6:64](-[#6:69](-[#7:71]-[#6:72](-[#6:75](-[#7:77]-[#6:78](-[#6:80](-[#7:82]-[#6:83](-[#6:85](-[#7:87]1-[#6:91](-[#6:92](-[#7:94]-[#6:95](-[#6:100](-[#7:102]2-[#6:106](-[#6:107](-[#7:109]-[#6:110](-[#6:169](-[#6:171]-[#6:172])-[#6:170])-[#6:111](-[#7:113]-[#6:114]3-[#6:125](-[#7:127]-[#6:128](-[#6:137](-[#7:139]-[#6:140](-[#6:151](-[#7:153]-[#6:154](-[#6:160](-[#7:162]-[#6:163](-[#6:166](-[#8:168])=[#8:167])-[#6:164]-[#8:165])=[#8:161])-[#6:155]-[#6:156]-[#6:157]-[#6:158]-[#7:159])=[#8:152])-[#6:141]-[#6:142]4:[#6:150]5:[#6:145](:[#6:146]:[#6:147]:[#6:148]:[#6:149]:5):[#7:144](-[#6:122]5:[#6:123]:[#6:124]6:[#6:119](:[#6:120]:[#6:121]:5):[#7:118]:[#6:117]:[#6:116]:6-[#6:115]-3):[#6:143]:4)=[#8:138])-[#6:129]-[#6:130]3:[#6:136]:[#6:135]:[#6:133](-[#8:134]):[#6:132]:[#6:131]:3)=[#8:126])=[#8:112])=[#8:108])-[#6:105]-[#6:104]-[#6:103]-2)=[#8:101])-[#6:96]-[#6:97](-[#8:99])=[#8:98])=[#8:93])-[#6:90]-[#6:89]-[#6:88]-1)=[#8:86])-[#6:84])=[#8:81])-[#6:79])=[#8:76])-[#6:73]-[#8:74])=[#8:70])-[#6:65]-[#6:66](-[#6:68])-[#6:67])=[#8:62])=[#8:58])-[#6:50]-[#6:51]-[#6:52]-[#7:53]-[#6:54](-[#7:56])=[#7:55])=[#8:47])-[#6:39]-[#6:40]-[#6:41]-[#7:42]-[#6:43](-[#7:45])=[#7:44])=[#8:36])=[#8:32])-[#6:30])=[#8:27])-[#6:19]-[#6:20]-[#6:21]-[#7:22]-[#6:23](-[#7:25])=[#7:24])=[#8:16])-[#7:6]-[#6:7](-[#6:9](-[#6:11]-[#6:12]-[#16:13]-[#6:14])-[#7:10])=[#8:8])-[#6:4]
  evidence: Heterologous expression; doi:10.1021/jacs.3c07416

References: doi:10.1021/jacs.3c07416